MNXR157137: EX tgt

Reaction: Tagatose (MNXM1094283) [side 1] = Tagatose (MNXM1094283) [side 2]
Mass and charge balanced. Transport between compartments.

The same reaction in each source database:
- BiGG EX_tgt_e (EX tgt): Tagatose [model boundary] = Tagatose [extracellular]
